Curated chemical-gene interactions, Comparative Toxicogenomics Database
Organism: Gallus gallus

Interactions in context:
- the compound inhibits the reaction [[6-fluorotestosterone co-treated with Norgestrel] binds to and results in increased activity of AR protein] (PMID 33049310)

Compound: triflumizol (MeSH C053549)
